Relations of Homo sapiens SNORD14C in Comparative Toxicogenomics Database, through Pathway Commons

SNORD14C is affected by Resveratrol [PMID 26667767]; lipopolysaccharide [PMID 26667767].